Complex: Peroxisomal PEX7-PEX18 receptor complex
Organism: Saccharomyces cerevisiae S288C
Complex Portal accession: CPX-1905

Receptor complex which recognises peroxisomal targeting signal type 2 containing proteins synthesized on cytosolic ribosomes. The receptor-cargo complex is then transported from the cytosol to the peroxisomal docking complex (CPX-1904).

Gene Ontology: cargo receptor complex (GO:0062137); cargo receptor activity (GO:0038024); peroxisomal membrane (GO:0005778); peroxisome matrix targeting signal-2 binding (GO:0005053); protein import into peroxisome matrix (GO:0016558); cytoplasm (GO:0005737)

Components:
1. PEX18 (Peroxisomal membrane protein PEX18, UniProt P38855)
2. PEX7 (Peroxisomal targeting signal 2 receptor, UniProt P39108)

Evidence: physical interaction evidence used in manual assertion (ECO:0000353); intact:EBI-1392430
References: PMID 20079383, PMID 9864360